TIR2 (SGD:S000005536)
Organism: Saccharomyces cerevisiae S288C
Type: Gene Ontology causal activity model

Annotated activities:
- TIR2 acts in cellular response to freezing [PMID 7746155]
- TIR2 has no recorded molecular function [GO_REF:0000015]
Other statements:
- TIR2 (located in cell periphery) [PMID 26928762]
- TIR2 (located in fungal-type vacuole) [PMID 26928762]